Pathway: L-methionine biosynthesis via de novo pathway
Organism: Allochromatium vinosum (strain ATCC 17899 / DSM 180 / NBRC 103801 / NCIMB 10441 / D) (Chromatium vinosum)

Class: Amino-acid biosynthesis

Sub-pathway: O-succinyl-L-homoserine from L-homoserine
Step 1 of 1: Homoserine O-succinyltransferase, gene metAS (Alvin_2493), UniProt D3RNP0, EC 2.3.1.46
  L-homoserine + succinyl-CoA = O-succinyl-L-homoserine + CoA [RHEA:22008] PMID:28581482
  Location: Cytoplasm
  Function: Transfers a succinyl group from succinyl-CoA to L-homoserine, forming succinyl-L-homoserine.
  Evidence for the pathway: by sequence model
